A compound

## Properties
* Formula: C10H18NO8PR2

## Reactions
* this compound + 2 H2O <=> sn-Glycero-3-phosphocholine + 2 Fatty acid (R01309, EC 3.1.1.5)
* this compound + H2O <=> Phosphatidate + Choline (R01310, EC 3.1.4.4)
* this compound + H2O <=> 1,2-Diacyl-sn-glycerol + Choline phosphate (R01312, EC 3.1.4.3)
* this compound + H2O <=> 1-Acyl-sn-glycero-3-phosphocholine + Carboxylate (R01313, EC 3.1.1.4)
* this compound + H2O <=> 2-Acyl-sn-glycero-3-phosphocholine + Carboxylate (R01314, EC 3.1.1.32)
* this compound + H2O <=> 1-Acyl-sn-glycero-3-phosphocholine + Fatty acid (R01315, EC 3.1.1.4)
* this compound + H2O <=> 2-Acyl-sn-glycero-3-phosphocholine + Fatty acid (R01316, EC 3.1.1.32)
* this compound + H2O <=> 1-Acyl-sn-glycero-3-phosphocholine + Arachidonate (R01317, EC 3.1.1.4)
* Acyl-CoA + 1-Acyl-sn-glycero-3-phosphocholine <=> CoA + this compound (R01318, EC 2.3.1.23)
* Acyl-CoA + 2-Acyl-sn-glycero-3-phosphocholine <=> CoA + this compound (R01319, EC 2.3.1.62)
* S-Adenosyl-L-methionine + Phosphatidyl-N-dimethylethanolamine <=> S-Adenosyl-L-homocysteine + this compound (R01320, EC 2.1.1.16, 2.1.1.71)
* CDP-choline + 1,2-Diacyl-sn-glycerol <=> CMP + this compound (R01321, EC 2.7.8.2)
* this compound + Sterol <=> 1-Acyl-sn-glycero-3-phosphocholine + Steryl ester (R02114, EC 2.3.1.43)
* this compound + Dolichol <=> Acyldolichol + 1-Acyl-sn-glycero-3-phosphocholine (R04227, EC 2.3.1.83)
* this compound + Retinol-(cellular-retinol-binding-protein) <=> 2-Acyl-sn-glycero-3-phosphocholine + Retinyl-ester-(cellular-retinol-binding-protein) (R04514, EC 2.3.1.135)
* CDP-diacylglycerol + Choline <=> CMP + this compound (R05794, EC 2.7.8.24)
* this compound + H2O <=> 1-Acyl-sn-glycero-3-phosphocholine + Linoleate (R07064, EC 3.1.1.4)
* this compound + L-Serine <=> Phosphatidylserine + Choline (R07377)
* this compound + H2O <=> 1-Acyl-sn-glycero-3-phosphocholine + (9Z,12Z,15Z)-Octadecatrienoic acid (R07859, EC 3.1.1.4)
* this compound + H2O <=> 2-Acyl-sn-glycero-3-phosphocholine + (9Z,12Z,15Z)-Octadecatrienoic acid (R07860, EC 3.1.1.32)
* this compound + Retinol <=> 2-Acyl-sn-glycero-3-phosphocholine + Retinyl ester (R08387, EC 2.3.1.135)
* N-Acylsphingosine + this compound <=> Sphingomyelin + 1,2-Diacyl-sn-glycerol (R08969, EC 2.7.8.27)

## Pathways
* Glycerophospholipid metabolism (map00564)
* Arachidonic acid metabolism (map00590)
* Linoleic acid metabolism (map00591)
* alpha-Linolenic acid metabolism (map00592)
* Metabolic pathways (map01100)
* Biosynthesis of secondary metabolites (map01110)
* Retrograde endocannabinoid signaling (map04723)
* Folate transport and metabolism (map04981)
* Choline metabolism in cancer (map05231)

## Modules
* Phosphatidylcholine (PC) biosynthesis, choline => PC (M00090)
* Phosphatidylcholine (PC) biosynthesis, PE => PC (M00091)

## Classification
* Compounds with biological roles > Lipids > Phospholipids > Glycerophospholipids
* Lipids > GP  Glycerophospholipids > GP01 Glycerophosphocholines > GP0101 Diacylglycerophosphocholines
* Anatomical Therapeutic Chemical (ATC) classification > A ALIMENTARY TRACT AND METABOLISM > A05 BILE AND LIVER THERAPY > A05B LIVER THERAPY, LIPOTROPICS > A05BA Liver therapy > A05BA10 Phospholipids

The compound described above: Phosphatidylcholine
KEGG compound C00157
Also called: Lecithin; Phosphatidyl-N-trimethylethanolamine; 1,2-Diacyl-sn-glycero-3-phosphocholine; Choline phosphatide; 3-sn-Phosphatidylcholine

## Comment
* Generic compound in reaction hierarchy
* ATC code: A05BA10

## Cross-references
* CAS: 8002-43-5
* PubChem: 3457
